calendate (cpd25104) in ModelSEED biochemistry

formula C18H29O2, charge -1, mass 278.0; SMILES CCCCC\C=C/C=C/C=C/CCCCCCC(=O)[O-]; InChIKey DQGMPXYVZZCNDQ-KBPWROHVSA-M

Synonyms: (8E,10E,12Z)-octadeca-8,10,12-trienoate; calendic acid

MetaCyc CPD-8228

Formed in:
- Linoleate <=> 2 H+ + calendate (rxn24906)
- H2O + NADP + 9-octadecenal <=> NADPH + 6 H+ + calendate (rxn36458, EC 1.2.1.5)
- H2O + NAD + 9-octadecenal <=> NADH + 6 H+ + calendate (rxn36459, EC 1.2.1.5)